ModelSEED biochemistry: compounds

a double stranded DNA containing a nicked CC motif (cpd48731): formula C68H87N16O63P12R10, charge -13; SMILES *OP(=O)([O-])OC[C@H]1O[C@@H](*)C[C@@H]1OP(=O)([O-])OC[C@H]1O[C@@H](*)C[C@@H]1OP(=O)([O-])OC[C@H]1O[C@@H](n2cnc3c(=O)[nH]c(N)nc32)C[C@@H]1OP(=O)([O-])OC[C@H]1O[C@@H](n2cnc3c(=O)[nH]c(N)nc32)C[C@@H]1OP(=O)([O-])OC[C@H]1O[C@@H](*)C[C@@H]1OP(=O)([O-])O*.*OP(=O)([O-])OC[C@H]1O[C@@H](*)C[C@@H]1OP(=O)([O-])OC[C@H]1O[C@@H](n2ccc(N)nc2=O)C[C@@H]1O.*OP(=O)([O-])O[C@H]1C[C@H](*)O[C@@H]1COP(=O)([O-])O[C@H]1C[C@H](*)O[C@@H]1COP(=O)([O-])O[C@H]1C[C@H](n2ccc(N)nc2=O)O[C@@H]1COP(=O)([O-])[O-]; MetaCyc DsDNA-Nicked-CC; reaction: H2O + Double-Stranded-DNA-with-5-CC-3s <=> H+ + a double stranded DNA containing a nicked CC motif (rxn59113)
a 2-enoyl-pimeloyl-[acp] (cpd48732): formula C18H28N2O10PRS, charge -2; SMILES *[NH2+][C@@H](COP(=O)([O-])OCC(C)(C)[C@@H](O)C(=O)NCCC(=O)NCCSC(=O)/C=C/CCCC(=O)[O-])C(*)=O; synonyms a 6-carboxyhex-2-enoyl-[acp]; an enoyl-pimeloyl-[acp]; an enoyl-pimeloyl-[acyl-carrier-protein]; an enoyl-pimelyl-[acp]; an enoyl-pimelyl-[acyl-carrier-protein]; MetaCyc Enoyl-Pimeloyl-ACPs; reaction: a (3R)-3-hydroxypimeloyl-[acp] <=> H2O + a 2-enoyl-pimeloyl-[acp] (rxn57778)
a ferrileghemoglobin (cpd48736): formula C40H38FeN7O5R2, charge 1; SMILES *[NH2+][C@@H](Cc1c[nH]c[n+]1[Fe-]123[n]4c5c(C)c(C=C)c4C=C4C(C)=C(C=C)C(=[N+]41)C=c1c(C)c(CCC(=O)[O-])c([n]12)=CC1=[N+]3C(=C5)C(C)=C1CCC(=O)[O-])C(*)=O; synonyms a ferrileghaemoglobin; a ferrilegoglobin; MetaCyc Ferrileghemoglobins; reaction: NADH-P-OR-NOP + 2 a ferrileghemoglobin <=> NAD-P-OR-NOP + 2 a ferroleghemoglobin (rxn57386)
a ferroleghemoglobin (cpd48737): formula C40H38FeN7O5R2, charge 0; SMILES *[NH2+][C@@H](Cc1c[nH]c[n+]1[Fe-2]123[n]4c5c(C)c(C=C)c4C=C4C(C)=C(C=C)C(=[N+]41)C=c1c(C)c(CCC(=O)[O-])c([n]12)=CC1=[N+]3C(=C5)C(C)=C1CCC(=O)[O-])C(*)=O; synonyms a ferroleghaemoglobin; a ferrolegoglobin; MetaCyc Ferroleghemoglobins; reaction: NADH-P-OR-NOP + 2 a ferrileghemoglobin <=> NAD-P-OR-NOP + 2 a ferroleghemoglobin (rxn57386)
a 3,5,7-trihydroxy-10-[(4Z)-4-(2-methoxy-2-oxoethylidene)-6-[(1E,6E)-8-methoxy-3,3-dimethyl-4,8-dioxo-6-[(2S,4R,5R)-2,4,5-trihydroxyhexyl]octa-1,6-dien-1-yl]oxan-2-yl]-8,8-dimethyl-9-oxodecanoyl-[BryD PKS] (cpd48738): formula C51H82N3O22PR2S, charge 0; SMILES *[NH2+][C@@H](COP(=O)([O-])OCC(C)(C)[C@@H](O)C(=O)NCCC(=O)NCCSC(=O)C[C@H](O)C[C@H](O)C[C@H](O)C(C)(C)C(=O)CC1C/C(=C/C(=O)OC)CC(/C=C/C(C)(C)C(=O)C/C(=C/C(=O)OC)C[C@H](O)C[C@@H](O)[C@@H](C)O)O1)C(*)=O; MetaCyc Final-Intermediate-BryD-PKS; reaction: a 3,5,7-trihydroxy-10-[(4Z)-4-(2-methoxy-2-oxoethylidene)-6-[(1E,6E)-8-methoxy-3,3-dimethyl-4,8-dioxo-6-[(2S,4R,5R)-2,4,5-trihydroxyhexyl]octa-1,6-dien-1-yl]oxan-2-yl]-8,8-dimethyl-9-oxodecanoyl-[BryD PKS] <=> bryostatin 0 + a holo [BryD polyketide synthase] (rxn57716)
a dipeptidyl-peptidase substrate (cpd48742): formula C6H8N3O4R4, charge 1; SMILES *OC(=O)[C@H](*)NC(=O)[C@H](*)NC(=O)[C@H](*)[NH3+]; MetaCyc Generic-Dipeptidyl-Peptidase-Substrates; reaction: H2O + a dipeptidyl-peptidase substrate <=> H+ + DIPEPTIDES + Peptides-holder (rxn60685)
a geranylgeranylated protein that ends with a CaaL sequence (cpd48743): formula C35H55N5O6R4S, charge 0; SMILES *[NH2+][C@@H](*)C(=O)N[C@@H](CSC/C=C(\C)CC/C=C(\C)CC/C=C(\C)CCC=C(C)C)C(=O)N[C@@H](*)C(=O)N[C@@H](*)C(=O)N[C@@H](CC(C)C)C(=O)[O-]; MetaCyc Geranylgeranylated-CAAL-proteins
a geranylgeranylated protein that ends with a CCXX sequence (cpd48744): formula C52H81N5O6R4S2, charge 0; SMILES *[NH2+][C@@H](*)C(=O)N[C@@H](CSC/C=C(\C)CC/C=C(\C)CC/C=C(\C)CCC=C(C)C)C(=O)N[C@@H](CSC/C=C(\C)CC/C=C(\C)CC/C=C(\C)CCC=C(C)C)C(=O)N[C@@H](*)C(=O)N[C@@H](*)C(=O)[O-]; MetaCyc Geranylgeranylated-CCXX-proteins
a geranylgeranylated protein that ends with a XCXC sequence (cpd48745): formula C52H81N5O6R4S2, charge 0; SMILES *[NH2+][C@@H](*)C(=O)N[C@@H](*)C(=O)N[C@@H](CSC/C=C(\C)CC/C=C(\C)CC/C=C(\C)CCC=C(C)C)C(=O)N[C@@H](*)C(=O)N[C@@H](CSC/C=C(\C)CC/C=C(\C)CC/C=C(\C)CCC=C(C)C)C(=O)[O-]; MetaCyc Geranylgeranylated-XCXC-proteins
a geranylgeranylated protein that ends with a XXCC sequence (cpd48746): formula C52H81N5O6R4S2, charge 0; SMILES *[NH2+][C@@H](*)C(=O)N[C@@H](*)C(=O)N[C@@H](*)C(=O)N[C@@H](CSC/C=C(\C)CC/C=C(\C)CC/C=C(\C)CCC=C(C)C)C(=O)N[C@@H](CSC/C=C(\C)CC/C=C(\C)CC/C=C(\C)CCC=C(C)C)C(=O)[O-]; MetaCyc Geranylgeranylated-XXCC-proteins
glycyl-[ClbJ non-ribosomal peptide synthase] (cpd48747): formula C16H30N4O9PR2S, charge 1; SMILES *[NH2+][C@@H](COP(=O)([O-])OCC(C)(C)[C@@H](O)C(=O)NCCC(=O)NCCSC(=O)C[NH3+])C(*)=O; MetaCyc Gly-ClbJ-NRPS; reaction: myristoyl-D-asparaginyl-butan-2-aminyl-malonyl-1-aminocyclopropane-1-carboxyl-acetyl-[ClbI polyketide synthase] + glycyl-[ClbJ non-ribosomal peptide synthase] <=> H+ + myristoyl-D-asparaginyl-butan-2-aminyl-malonyl-1-aminocyclopropane-1-carboxyl-acetyl-glycyl-[ClbJ non-ribosomal peptide synthase] + a holo [ClbI polyketide synthase] (rxn57758)
a holo PCP1 domain within [HctF NRPS] (cpd48758): formula C14H26N3O8PR2S, charge 0; SMILES *[NH2+][C@@H](COP(=O)([O-])OCC(C)(C)[C@@H](O)C(=O)NCCC(=O)NCCS)C(*)=O; MetaCyc HctF-PCP1-Domain; reaction: ATP + NADPH + H+ + 3-Methyl-2-oxobutanoate + a holo PCP1 domain within [HctF NRPS] <=> NADP + PPi + AMP (rxn57921)
a [NiFe]-hydrogenase large subunit (cpd48773): synonyms HycE; MetaCyc HycE; reaction: a [NiFe]-hydrogenase large subunit + [HypCDE]-Fe(CO)(CN)2 <=> {[NiFe]-hydrogenase large subunit}-Fe(CO)(CN)2 + a HypCDE trimer (rxn57934)
a HypC [NiFe]-hydrogenase maturation protein (cpd48778): synonyms HypC protein; MetaCyc HypC; reaction: [HypC dimer]-Fe-CO2 + a HypD [NiFe]-hydrogenase maturation protein <=> a HypC [NiFe]-hydrogenase maturation protein + a [HypC/HypD dimer]-Fe-CO2 (rxn57993)
[HypC dimer]-Fe-CO2 (cpd48779): formula CH3FeNO2R2S, charge 2; SMILES *[NH2]~[Fe+2](~[SH]*)~[C](=O)=O; MetaCyc HypC-Dimer-Fe-CO2; reaction: [HypC dimer]-Fe-CO2 + a HypD [NiFe]-hydrogenase maturation protein <=> a HypC [NiFe]-hydrogenase maturation protein + a [HypC/HypD dimer]-Fe-CO2 (rxn57993)
a HypCDE trimer (cpd48782): synonyms HypCDE trimer; MetaCyc HypCDE; reaction: a [NiFe]-hydrogenase large subunit + [HypCDE]-Fe(CO)(CN)2 <=> {[NiFe]-hydrogenase large subunit}-Fe(CO)(CN)2 + a HypCDE trimer (rxn57934)
a HypD [NiFe]-hydrogenase maturation protein (cpd48784): synonyms HypD protein; MetaCyc HypD; reaction: [HypC dimer]-Fe-CO2 + a HypD [NiFe]-hydrogenase maturation protein <=> a HypC [NiFe]-hydrogenase maturation protein + a [HypC/HypD dimer]-Fe-CO2 (rxn57993)
an inactive Der GTPase (cpd48787): MetaCyc Inactive-Der-GTPAses; reaction: an inactive Der GTPase <=> a Der GTPase (rxn57553)
L-prolyl-[CloN5 prolyl-carrier protein] (cpd48797): formula C19H34N4O9PR2S, charge 1; SMILES *[NH2+][C@@H](COP(=O)([O-])OCC(C)(C)[C@@H](O)C(=O)NCCC(=O)NCCSC(=O)[C@@H]1CCC[NH2+]1)C(*)=O; MetaCyc L-Prolyl-CloN5; reaction: 2 ETF-Oxidized + L-prolyl-[CloN5 prolyl-carrier protein] <=> H+ + 2 ETF-Reduced + 1H-pyrrole-2-carbonyl-[CloN5 prolyl-carrier protein] (rxn59342)
L-seryl-[L-seryl-carrier protein ClbE] (cpd48798): formula C17H32N4O10PR2S, charge 1; SMILES *[NH2+][C@@H](COP(=O)([O-])OCC(C)(C)[C@@H](O)C(=O)NCCC(=O)NCCSC(=O)[C@@H]([NH3+])CO)C(*)=O; MetaCyc L-Seryl-ClbE; reaction: NAD + L-seryl-[L-seryl-carrier protein ClbE] <=> NADH + 2 H+ + L-3-oxoalanyl-[L-seryl-carrier protein ClbE] (rxn57700)
a [bis(guanylyl molybdopterin) cofactor chaperone]-bis(guanylyl molybdopterin) cofactor (cpd48807): formula C40H44MoN20O27P4RS4, charge -4; SMILES [*][Mo]12(=[O])([S]C3=C([S]1)[C@@H]1Nc4c(nc(N)[nH]c4=O)N[C@@H]1O[C@@H]3COP(=O)([O-])OP(=O)([O-])OC[C@H]1O[C@@H](n3cnc4c(=O)[nH]c(N)nc43)[C@H](O)[C@@H]1O)[S]C1=C([S]2)[C@@H]2Nc3c(nc(N)[nH]c3=O)N[C@@H]2O[C@@H]1COP(=O)([O-])OP(=O)([O-])OC[C@H]1O[C@@H](n2cnc3c(=O)[nH]c(N)nc32)[C@H](O)[C@@H]1O; synonyms [bis-MGD cofactor chaperone]-bis-MGD; MetaCyc Loaded-Mo-bis-MGD-Chaperones; reaction: Donor-H2 + Persulfurated-L-cysteine-desulfurases + a [bis(guanylyl molybdopterin) cofactor chaperone]-bis(guanylyl molybdopterin) cofactor <=> H2O + Acceptor + L-Cysteine-Desulfurases + sulfo-bis(guanylyl molybdopterin) cofactor (rxn60328)
a long-chain 3-oxoacyl-[acp] (cpd48810): formula C29H51N3O10PR3S, charge 0; SMILES *CCCCCCCCCCCCC(=O)CC(=O)SCCNC(=O)CCNC(=O)[C@H](O)C(C)(C)COP(=O)([O-])OC[C@H]([NH2+]*)C(*)=O; synonyms a long-chain 3-ketoacyl-[acp]; a long-chain 3-oxoacyl-[acyl-carrier protein]; a long-chain beta-keto-acyl-[acyl-carrier-protein]; a long-chain beta-ketoacyl-[acp]; MetaCyc Long-Chain-3-oxo-ACPs; reaction: Malonyl-acyl-carrierprotein- + Long-Chain-Acyl-ACPs <=> CO2 + ACP + a long-chain 3-oxoacyl-[acp] (rxn57695)
L-lysyl-[MxcG non-ribosomal peptide synthase] (cpd48811): formula C20H40N5O9PR2S, charge 2; SMILES *[NH2+][C@@H](COP(=O)([O-])OCC(C)(C)[C@@H](O)C(=O)NCCC(=O)NCCSC(=O)[C@@H]([NH3+])CCCC[NH3+])C(*)=O; MetaCyc Lysyl-MxcG; reaction: 2,3-dihydroxybenzoyl-[MxcF aryl-carrier protein] + L-lysyl-[MxcG non-ribosomal peptide synthase] <=> H+ + a holo-[MxcF aryl-carrier protein] (rxn57456)
a cytidylyl molybdenum cofactor chaperone (cpd48812): synonyms MCD cofactor chaperone; an MCD cofactor chaperone; MetaCyc MCD-Chaperones; reaction: cytidylyl molybdenum cofactor (trioxo) + a cytidylyl molybdenum cofactor chaperone <=> (nothing) (rxn57801)
a malonyl-[BryU acyl-carrier protein] (cpd48815): formula C17H27N3O11PR2S, charge -1; SMILES *[NH2+][C@@H](COP(=O)([O-])OCC(C)(C)[C@@H](O)C(=O)NCCC(=O)NCCSC(=O)CC(=O)[O-])C(*)=O; MetaCyc Malonyl-BryU-ACP; reaction: H+ + a malonyl-[BryU acyl-carrier protein] <=> CO2 + an acetyl-[BryU acyl-carrier protein] (rxn57995)
a malonyl-ACPI domain within [CurA pks] (cpd48816): formula C17H27N3O11PR2S, charge -1; SMILES *[NH2+][C@@H](COP(=O)([O-])OCC(C)(C)[C@@H](O)C(=O)NCCC(=O)NCCSC(=O)CC(=O)[O-])C(*)=O; MetaCyc Malonyl-CurA-ACPI-Domain; reaction: H+ + an acetyl-ACPL domain within [CurA pks] + a malonyl-ACPI domain within [CurA pks] <=> CO2 + an acetoacetyl-ACPI domain within [CurA pks] + a holo ACPL domain within [CurA pks] (rxn57701)
a malonyl[PedN acyl-carrier protein] (cpd48820): formula C17H27N3O11PR2S, charge -1; SMILES *[NH2+][C@@H](COP(=O)([O-])OCC(C)(C)[C@@H](O)C(=O)NCCC(=O)NCCSC(=O)CC(=O)[O-])C(*)=O; MetaCyc Malonyl-PedN-ACP; reaction: H+ + a malonyl[PedN acyl-carrier protein] <=> CO2 + an acetyl-[PedN acyl-carrier protein] (rxn57425)
a bis(guanylyl molybdopterin) cofactor chaperone (cpd48830): synonyms a bis MGD cofactor chaperone; bis-MGD cofactor chaperone; MetaCyc Mo-bis-MGD-Chaperones; reaction: Mo(Dtpp-mGDP)2 + a bis(guanylyl molybdopterin) cofactor chaperone <=> (nothing) (rxn58086)
a (5S,6E,11E,13S,15R,16R)-5,13,15,16-tetrahydroxy-11-(2-methoxy-2-oxoethylidene)-8,8-dimethyl-3,9-dioxoheptadec-6-enoyl-[BryB polyketide synthase] (cpd48831): formula C36H58N3O17PR2S, charge 0; SMILES *[NH2+][C@@H](COP(=O)([O-])OCC(C)(C)[C@@H](O)C(=O)NCCC(=O)NCCSC(=O)CC(=O)C[C@H](O)/C=C/C(C)(C)C(=O)C/C(=C/C(=O)OC)C[C@H](O)C[C@@H](O)[C@@H](C)O)C(*)=O; MetaCyc Monobranched-Heptadecenoyl-BryB-PKS; reaction: H2O + an acetyl-[BryU acyl-carrier protein] + a (5S,6E,11E,13S,15R,16R)-5,13,15,16-tetrahydroxy-11-(2-methoxy-2-oxoethylidene)-8,8-dimethyl-3,9-dioxoheptadec-6-enoyl-[BryB polyketide synthase] <=> H+ + a (6E,11E,13S,15R,16R)-3-acetyl-3,5,13,15,16-pentahydroxy-11-(2-methoxy-2-oxoethylidene)-8,8-dimethyl-9-oxoheptadec-6-enoyl-[BryB polyketide synthase] + a holo [BryU acyl-carrier protein] (rxn58155)
N6-(2,3-dihydsroxybenzoyl)-L-lysyl-[MxcG non-ribosomal peptide synthase] (cpd48835): formula C27H43N5O12PR2S, charge 1; SMILES *[NH2+][C@@H](COP(=O)([O-])OCC(C)(C)[C@@H](O)C(=O)NCCC(=O)NCCSC(=O)[C@@H]([NH3+])CCCCNC(=O)c1cccc(O)c1O)C(*)=O; MetaCyc N-23-DHB-Lysyl-MxcG; reaction: 2,3-dihydroxybenzoyl-[MxcF aryl-carrier protein] + N6-(2,3-dihydsroxybenzoyl)-L-lysyl-[MxcG non-ribosomal peptide synthase] <=> H+ + a holo-[MxcF aryl-carrier protein] + N1,N6-(di-2,3-dihydroxybenzoyl)-L-lysyl-[MxcG non-ribosomal peptide synthase] (rxn57786)